Molecular Portrait of Oral Tongue Squamous Cell Carcinoma Shown by Integrative Meta-Analysis of Expression Profiles with Validations
Molecular Portrait of Oral Tongue Squamous Cell Carcinoma Shown by Integrative Meta-Analysis of Expression Profiles with Validations. Soundara Viveka Thangaraj, et al. PLoS One. 2016;11(6):e0156582. PMC4900586, F5

. Protein-protein interaction network showing uPA and uPAR signaling pathway chiefly deregulated in OTSCC.

Possible Homo sapiens genes, matched automatically to the figure's text: FOXM1, PLAUR, MYO10, MYO1B, INHBA, PLAU, PTK7, PDPN, MMP9, MMP1, MMP3, COL4A6, MMP10, MMP13, AIM2, TNC, ITGA6, TGFBI, SPP1, LAMC2, SNAI2, CDH3, ISG15, PTHLH, IFI6, SCRN1, IFI35
